Biosynthesis of istamycin in Streptomyces tenjimariensis

Organism: Streptomyces tenjimariensis (NCBI taxon 29308)
Biosynthetic class: saccharide
Locus: AJ845083.2
Annotation: completeness unknown, quality questionable.

Compounds
- istamycin: C14H30N4O4, 318.2267 Da; SMILES CNC1C(CC(C(C1O)OC2C(CCC(O2)CN)N)N)OC; bioactivity: antibacterial; database ids pubchem:3056186

Genes, in cluster order
- CAH60126.1: putative transport permease
- CAH60127.1: putative adenine glycosylase
- CAH60128.1: putative RNA polymerase ECF-subfamily sigma factor. predicted role: regulatory
- CAH60129.1: hypothetical protein
- CAH60130.1: putative two-component response regulator. predicted role: regulatory
- CAH60131.1: putative two-component system sensor kinase. predicted role: regulatory
- CAH60132.1: putative peptidase
- CAH60133.1: putative Clp-family ATP-binding protease. predicted role: other
- CAH60134.1: proline-rich protein
- CAH60135.1
- CAH60136.1: putative plasmid transfer protein
- CAH60137.1: hypothetical protein
- CAH60138.1: hypothetical protein
- CAH60139.1: hypothetical protein
- CAH60140.1: putative conjugal transfer protein
- CAH60141.1: hypothetical protein
- CAH60142.1: hypothetical protein
- CAH60143.1
- issC (CAH60144.1): putative GntR-family transcriptional regulator. predicted role: regulatory
- issB (CAH60145.1): putative ATP/GTP-binding protein
- issA (CAH60146.1): IssA protein. predicted role: biosynthetic, additional; domains PF00561
- imrA (CAH60147.1): 16S rRNA methyltransferase
- istA (CAH60148.1): IstA protein
- istD (CAH60149.1): putative amidase, AGA deacetylase. predicted role: biosynthetic, additional; domains PIG-L
- istP (CAH60150.1): putative phosphotransferase. predicted role: other; domains APH
- istB (CAH60151.1): putative AGA 6'-aminotransferase. predicted role: biosynthetic, additional; domain order Aminotran_3
- istJ (CAH60152.1): putative efflux protein
- istF (CAH60153.1): IstF protein
- istU (CAH60154.1): putative N-methyltransferase. predicted role: biosynthetic, additional
- istZ (CAH60155.1): putative N-formimidoyl istamycin A synthase. predicted role: biosynthetic, additional; domains DAO
- istH (CAH60156.1): putative component of transmembrane efflux complex
- istW (CAH60157.1): putative glucose-6-phosphate 1-dehydrogenase
- istQ (CAH60158.1): putative sugar alcohol dehydrogenase
- istC (CAH60159.1): 2-deoxy-scyllo-inosose synthase. predicted role: biosynthetic; domains DOIS, Fe-ADH, DHQ_synthase
- istL3 (CAH60160.1): putative metallo cofactor biosynthesis protein. predicted role: biosynthetic, additional; domains Fer4_12, PF04055
- istL (CAH60161.1): putative epimerase. predicted role: biosynthetic, additional; domains PF04055
- istI (CAH60162.2): putative transmembrane efflux protein. predicted role: transport
- istS (CAI59976.1): putative 2-deoxy-scyllo-inosose aminotransferase. predicted role: biosynthetic; domains DegT_DnrJ_EryC1
- istN (CAI59977.1): putative methyltransferase
- istX (CAI59978.1): hypothetical protein. predicted role: biosynthetic, additional
- istM (CAI59979.1): putative NDP-D-glucosaminyltransferase. predicted role: biosynthetic, additional; domains Glycos_transf_1
- istL2 (CAI59980.1): putative (Fe-S) oxidoreductase. predicted role: biosynthetic, additional; domains Fer4_12, PF04055, SPASM
- istO (CAI59981.1): putative methyltransferase
- istE (CAI59982.1): putative dehydrogenase. predicted role: biosynthetic; domains ADSI-DH, ADH_N, 2-Hacid_dh_C, ADH_zinc_N
- CAI59983.1: putative tRNA/mRNA methyltransferase
- CAI59984.1: putative transcriptional regulatory protein. predicted role: biosynthetic, additional; domains Aminotran_1_2
- CAI59985.1: putative translocator. predicted role: transport
- CAI59986.1: putative integral membrane protein
- CAI59987.1: hypothetical protein
- CAI59988.1: putative tyrosinase co-factor protein. predicted role: biosynthetic; domains melC
- CAI59989.1: putative tyrosinase
- CAI59990.1: putative small membrane protein
- CAI59991.1: putative membrane protein
- CAI59992.1: hypothetical protein
- CAI59993.1: hypothetical protein
- CAI59994.1: hypothetical protein
- CAI59995.1: hypothetical protein. predicted role: biosynthetic, additional; domains PCMT
- CAI59996.1: hypothetical protein
- CAI59997.1: hypothetical protein
- CAI59998.1: putative transposase
- CAI59999.1: putative hsp18 transcriptional regulator
- CAI60000.1: hypothetical protein
- CAI60001.1: hypothetical protein
- CAI60002.1: putative citrate lyase beta chain
- CAI60003.1: putative methyltransferase
- CAI60004.1: putative recombination protein
- CAI60005.1: putative resolvase/invertase

References: PMID 19362651, doi:10.1002/9780470149676.ch2